RHEA:58712: rifampicin monooxygenase

Enzyme classification: EC 1.14.13.211, rifampicin monooxygenase
Equation: rifampicin + NADH + O2 = rifampicin para-naphthoquinone carboxamide + NAD(+) + H2O + H(+)
Participants:
- rifampicin [rifampicin zwitterion]: CHEBI:71365; formula C43H58N4O12, charge 0; SMILES CO[C@H]1/C=C/O[C@@]2(C)Oc3c(C)c([O-])c4c(O)c(c(/C=N/N5CC[NH+](C)CC5)c(O)c4c3C2=O)NC(=O)/C(C)=C\C=C\[C@H](C)[C@H](O)[C@@H](C)[C@@H](O)[C@@H](C)[C@H](OC(C)=O)[C@@H]1C
- NADH [NADH(2−)]: CHEBI:57945; formula C21H27N7O14P2, charge -2; SMILES NC(=O)C1=CN([C@@H]2O[C@H](COP(=O)([O-])OP(=O)([O-])OC[C@H]3O[C@@H](n4cnc5c(N)ncnc54)[C@H](O)[C@@H]3O)[C@@H](O)[C@H]2O)C=CC1
- O2 [dioxygen]: CHEBI:15379; formula O2, charge 0; SMILES O=O
- rifampicin para-naphthoquinone carboxamide [rifampicin para-naphthoquinone carboxamide(2−)]: CHEBI:142731; formula C43H56N4O13, charge -2; SMILES CO[C@@H](/C=C/O[C@@]1(C)Oc2c(C)c([O-])c3c(c2C1=O)C(=O)C(/C=N/N1CCN(C)CC1)=C([O-])C3=O)[C@@H](C)[C@@H](OC(C)=O)[C@H](C)[C@H](O)[C@H](C)[C@@H](O)[C@@H](C)/C=C/C=C(/C)C(N)=O
- NAD(+) [NAD(1−)]: CHEBI:57540; formula C21H26N7O14P2, charge -1; SMILES NC(=O)c1ccc[n+]([C@@H]2O[C@H](COP(=O)([O-])OP(=O)([O-])OC[C@H]3O[C@@H](n4cnc5c(N)ncnc54)[C@H](O)[C@@H]3O)[C@@H](O)[C@H]2O)c1
- H2O [water]: CHEBI:15377; formula H2O, charge 0; SMILES O
- H(+) [hydron]: CHEBI:15378; formula H, charge 1; SMILES [H+]
Reaction SMILES (left to right): CO[C@H]1/C=C/O[C@@]2(C)OC3=C(C2=O)C2=C(O)\C(/C=N/N4CC[NH+](C)CC4)=C(NC(=O)/C(C)=C\C=C\[C@H](C)[C@H](O)[C@@H](C)[C@@H](O)[C@@H](C)[C@H](OC(C)=O)[C@@H]1C)/C(O)=C\2C(/[O-])=C\3C.NC(=O)C1=CN([C@@H]2O[C@H](COP(=O)([O-])OP(=O)([O-])OC[C@H]3O[C@@H](N4C=NC5=C4N=CN=C5N)[C@H](O)[C@@H]3O)[C@@H](O)[C@H]2O)C=CC1.O=O>>CO[C@@H](/C=C/O[C@@]1(C)OC2=C(C)C([O-])=C3C(=O)C([O-])=C(/C=N/N4CCN(C)CC4)C(=O)C3=C2C1=O)[C@@H](C)[C@@H](OC(C)=O)[C@H](C)[C@H](O)[C@H](C)[C@@H](O)[C@@H](C)/C=C/C=C(/C)C(N)=O.NC(=O)C1=CC=C[N+]([C@@H]2O[C@H](COP(=O)([O-])OP(=O)([O-])OC[C@H]3O[C@@H](N4C=NC5=C4N=CN=C5N)[C@H](O)[C@@H]3O)[C@@H](O)[C@H]2O)=C1.[H]O[H].[H+]
Status: approved, chemically balanced.
Comment: RHEA:58604 + RHEA:58680 + RHEA:58716 + RHEA:58704 + RHEA:58708

Enzymes curated in Swiss-Prot (3 proteins, 3 organisms):
- Nocardia farcinica (strain IFM 10152): rox, Rifampicin monooxygenase (Q5YTV5; physiological direction left-to-right; experimental; PMID:29578336)
- Streptomyces venezuelae (strain ATCC 10712 / CBS 650.69 / DSM 40230 / JCM 4526 / NBRC 13096 / PD 04745): rox, Rifampicin monooxygenase (F2R776; physiological direction left-to-right; experimental; PMID:29398560)
- Rhodococcus hoagii (Prescottella equi): iri, Rifampicin monooxygenase (P95598; physiological direction left-to-right; by similarity)

Literature: PMID:29398560, PMID:29578336
